MNXR99090: Myristoyl-ACP (n-C14:0ACP) exchange

Reaction: myristoyl-[acyl-carrier protein] (MNXM728548) [side 1] = myristoyl-[acyl-carrier protein] (MNXM728548) [side 2]
Mass and charge balanced. Transport between compartments.

The same reaction in each source database:
- BiGG EX_myrsACP_e (Myristoyl-ACP (n-C14:0ACP) exchange): Myristoyl-ACP (n-C14:0ACP) [model boundary] = Myristoyl-ACP (n-C14:0ACP) [extracellular]
- BiGG FA140ACPtm (Fatty acyl ACP mitochondrial transport): Myristoyl-ACP (n-C14:0ACP) [cytosol] = Myristoyl-ACP (n-C14:0ACP) [mitochondrion]
- ModelSEED rxn09762 (Acyl-[acyl-carrier-protein] transporter, mitochondrial; Acyl-[acyl-carrier-protein] transporter; UAcyl_7_1): Myristoyl-ACP [outside] = Myristoyl-ACP [inside]
